Reaction: H2O + Met-enkephalin-Arg <-> L-Arginine + MET-enkephalin (SABIO-RK)
MetaNetX Reaction: MNXR131236

Homo sapiens: carboxypeptidase M (EC 3.4.17.12), CPM (P14384). Source: Human carboxypeptidase M. Purification and characterization of a membrane-bound carboxypeptidase that cleaves peptide hormones (PMID 2914904).
  Met-enkephalin-Arg + H2O => L-Arginine + MET-enkephalin; tissue placenta; cofactor Zn2+; rate law Michaelis-Menten; pH 7, 37 °C; kcat/Km(Met-enkephalin-Arg) 3.383e+05 M^-1 s^-1, kcat 15.57 s^-1, concentration(unknown compound) 5e-05 to 0.0002 mg/ml, concentration(Met-enkephalin-Arg) 5e-07 to 0.001 M, Km(Met-enkephalin-Arg) 4.6e-05 M